ADIPOQ (Homo sapiens): relations recorded in Comparative Toxicogenomics Database
This database curates links between chemicals and genes. Its gene-to-gene pairs are inferred by rule, often only because both genes are linked to the same chemical, so the cited papers may not show a direct effect.

ADIPOQ catalyses a step that precedes the step catalysed by ABCC3 [PMID 19081562, 35066093]; AGT [PMID 19081562, 28235592]; AKR1C2 [PMID 11158055, 19081562]; AKR1C3 [PMID 19010312, 19081562, 20036328, 25463305]; AKR1C4 [PMID 11158055, 19081562]; AKR1D1 [PMID 18624455, 19081562]; CGA [PMID 18401014, 18931039, 19081562, 19228890, 19603415, 20610540 and 5 more]; CGB3 [PMID 18931039, 19541795]; CGB5 [PMID 18931039, 19541795]; CGB8 [PMID 18931039, 19541795]; CXCL8 [PMID 15780010, 19081562]; FLG [PMID 19081562, 30245359]; FSHB [PMID 15781295, 15967414, 16837613, 17954979, 18401014, 18635743 and 8 more]; IL1B [PMID 18931039]; INHBA [PMID 19081562, 20660033]; LHB [PMID 15525572, 15967414, 16303614, 16522735, 17379658, 17760987 and 10 more]; PAEP [PMID 17649829, 19081562]; SRD5A1 [PMID 19081562, 23183084, 25463305]; TGFB1 [PMID 18635743, 19081562].
ADIPOQ changes the state of ABCG5 [PMID 17055487, 19081562]; ABCG8 [PMID 17055487, 19081562]; ACYP1 [PMID 19081562, 27156127]; ADORA1 [PMID 19081562, 19698761]; AGR2 [PMID 19081562, 20531310]; AGT [PMID 19081562, 19698761]; AHR [PMID 10478797, 15026081, 16489025, 16675542, 19081562, 20436506 and 4 more]; AICDA [PMID 19081562, 19139166]; AKT1 [PMID 19081562, 19435893]; APP [PMID 12182891, 17405930, 19081562, 29991592]; AR [PMID 12676605, 14565775, 14751673, 15597887, 15994348, 17021048 and 9 more]; ARF6 [PMID 19081562, 27156127]; ARNT [PMID 16675542, 19081562, 22071320, 22235307, 24299737]; ARRB2 [PMID 18931039, 25191754]; ATP4A [PMID 19081562, 27156127]; ATP5PF [PMID 15949477, 18931039]; BCL2 [PMID 17136320, 18931039]; BECN1 [PMID 19081562, 21034808]; BID [PMID 12574206, 16413991, 18931039, 19081562, 19095654, 19464277 and 6 more]; BLOC1S1 [PMID 19081562, 29389661, 32088792]; BRCA1 [PMID 16417649, 16489025, 19081562, 20631324]; BRD8 [PMID 19081562, 29389661, 32088792]; BTRC [PMID 19081562, 26990689]; C2CD3 [PMID 19081562, 27156127]; CACNA1E [PMID 19081562, 23197648].
ADIPOQ changes the state of CACNB3 [PMID 19081562, 23197648]; CAD [PMID 16675542, 19081562]; CAPN1 [PMID 19081562, 24440569]; CARM1 [PMID 18931039, 19081562, 20360387]; CASP3 [PMID 15615701, 18931039, 19081562, 19095654, 19347870, 19464277 and 11 more]; CASP9 [PMID 19081562, 23041229, 29991592, 33484789]; CATSPERE [PMID 19081562, 27156127]; CBX3 [PMID 19081562, 27156127]; CCDC158 [PMID 19081562, 27156127]; CCDC47 [PMID 19081562, 27156127]; CCL2 [PMID 10614622, 19081562]; CCN5 [PMID 19081562, 29389661]; CCND1 [PMID 9705214, 19081562, 19838210]; CCNE1 [PMID 19081562, 23624423]; CCNG2 [PMID 19081562, 22596188]; CD58 [PMID 19081562, 27156127]; CDC14A [PMID 19081562, 27156127]; CDK2 [PMID 9705214, 18850315, 19081562]; CDK4 [PMID 9705214, 19081562]; CDKN1A [PMID 9705214, 18850315, 19081562, 20696891, 23684557]; CDKN1B [PMID 18850315, 19081562]; CEBPB [PMID 17395694, 19081562]; CHD9 [PMID 19081562, 29389661]; CHRNA3 [PMID 11711029, 19081562]; CHRNA4 [PMID 11517245, 19081562].
ADIPOQ changes the state of CHRNB2 [PMID 11517245, 19081562]; CHRNB4 [PMID 11711029, 19081562]; CNOT1 [PMID 19081562, 29389661]; COG3 [PMID 19081562, 27156127]; COMT [PMID 19081562, 30684530]; CREBBP [PMID 16417649, 17872375, 19081562, 19620290, 19698761, 24771768 and 5 more]; CRH [PMID 19081562, 20702571]; CRHR1 [PMID 19081562, 20702571]; CTNNB1 [PMID 19081562, 26990689, 27156127]; CTSD [PMID 2278856, 7498097, 7909315, 8384872, 8385571, 17157789 and 3 more]; CXCL12 [PMID 19081562, 20549624]; CXCL8 [PMID 16517565, 19081562, 19401270]; CYC1 [PMID 19081562, 27156127]; CYP17A1 [PMID 14522586, 19081562]; CYP1A1 [PMID 15026081, 15837795, 15964790, 16675542, 19081562, 22235307 and 1 more]; CYP1B1 [PMID 19081562, 19563207, 22071320, 24299737]; CYP2A6 [PMID 17646279, 19081562]; CYP2C9 [PMID 19081562, 21768169]; CYP3A4 [PMID 9047321, 19081562]; DEK [PMID 19081562, 23071688]; DHRS9 [PMID 19081562, 20404318]; DHX30 [PMID 19081562, 29389661]; DISC1 [PMID 16293762, 18931039]; DNAJA3 [PMID 19081562, 27156127]; DNAJB11 [PMID 19081562, 27156127].
ADIPOQ changes the state of DNMT1 [PMID 19081562, 20631324, 32986415]; DNMT3B [PMID 19081562, 30684530]; DYSF [PMID 19081562, 27156127]; E2F1 [PMID 19081562, 28880708]; EDN1 [PMID 19081562, 21795739]; EFHD2 [PMID 19081562, 27156127]; EFR3A [PMID 19081562, 27156127]; EGFR [PMID 19081562, 31468104]; EIF2S1 [PMID 19081562, 27156127]; ENAH [PMID 19081562, 27156127]; EP300 [PMID 16489025, 19081562, 23665804, 24771768, 25088689, 25725483 and 4 more]; ERBB2 [PMID 18655187, 29991592]; ESR1 [PMID 8858116, 9048584, 9168004, 9391166, 9439733, 9460653 and 203 more]; ESR2 [PMID 8650195, 9492041, 10619402, 10964929, 11014220, 11258963 and 60 more]; ESRRG [PMID 19081562, 22935422]; EZH2 [PMID 19081562, 25088689]; FAS [PMID 19081562, 19139166]; FHL2 [PMID 15666801, 19081562]; FLNC [PMID 19081562, 27156127]; FLT1 [PMID 19081562, 19828145]; FOS [PMID 17157789, 19081562]; FOXM1 [PMID 19081562, 20208560]; FOXO1 [PMID 19081562, 21768169]; G6PC1 [PMID 19081562, 21768169]; GH1 [PMID 15772906, 19081562].
ADIPOQ changes the state of GIPC1 [PMID 19081562, 27156127]; GLP1R [PMID 18931039, 25191754]; GLUD1 [PMID 19081562, 27156127]; GNA12 [PMID 19081562, 27156127]; GNAQ [PMID 19081562, 23665804, 27156127, 29389661, 32088792]; GNB3 [PMID 19081562, 27156127]; GNRH1 [PMID 10566683, 19081562]; GPC4 [PMID 19081562, 27156127]; GPER1 [PMID 17088055, 19081562, 21300668, 25616260, 28858478, 29790728]; GPS2 [PMID 19081562, 19858209]; GREB1 [PMID 19081562, 20068169, 20846786, 23019147, 23583297, 24299737 and 2 more]; GRK2 [PMID 18931039, 25191754]; GSK3B [PMID 19081562, 26990689]; GSN [PMID 19081562, 29389661]; H1-3 [PMID 19081562, 27156127]; H19 [PMID 17962382, 19081562]; HDAC1 [PMID 16489025, 19081562, 30684530]; HELZ2 [PMID 19081562, 29389661, 32088792]; HNF4A [PMID 19081562, 21768169]; HOXA10 [PMID 15236964, 15890768, 19081562]; HOXB9 [PMID 19081562, 27182052]; HOXC6 [PMID 19081562, 25725483]; HR [PMID 19081562, 29389661]; HRH2 [PMID 18931039]; HSD11B1 [PMID 19081562, 25526675].
ADIPOQ changes the state of HSD17B10 [PMID 19081562, 25526675, 27156127]; HSD17B2 [PMID 19081562, 21972996]; HSDL2 [PMID 19081562, 25526675]; HSF2 [PMID 17395694, 19081562]; HSP90AA1 [PMID 18655187, 29991592]; HSPA7 [PMID 19081562, 27156127]; HSPB1 [PMID 11174852, 19081562, 19698761]; HSPB8 [PMID 19081562, 22071320, 31614463]; HSPH1 [PMID 19081562, 31614463]; HTR1A [PMID 19081562, 21990073]; IDH3A [PMID 19081562, 27156127]; IGF1 [PMID 15809018, 17872375, 19081562, 19920132]; IGF1R [PMID 16024245, 19081562, 19815064, 23094148]; IGF2 [PMID 16037384, 19081562]; IGFBP1 [PMID 19081562, 20085912, 26604029]; IGFBP2 [PMID 15809018, 19081562]; IGFBP3 [PMID 15809018, 19081562]; IL11 [PMID 19081562, 20074812]; IL12A [PMID 19081562, 20130130]; IL12B [PMID 19081562, 20130130]; IL1B [PMID 16934544, 19081562]; IL1RN [PMID 16934544, 19081562]; IL2 [PMID 18931039, 22429591]; IL6 [PMID 12538720, 15528032, 15983630, 16134523, 17000234, 17266178 and 7 more]; ILK [PMID 19081562, 29389661, 32088792].
ADIPOQ changes the state of INF2 [PMID 19081562, 27156127]; INHBA [PMID 17636213, 18931039, 19081562, 20074812]; IRS1 [PMID 19081562, 19435893]; ITGB3BP [PMID 19081562, 29389661]; JMJD1C [PMID 19081562, 29389661]; JPT2 [PMID 19081562, 27156127]; JUN [PMID 17088408, 17395694, 19081562]; JUND [PMID 19081562, 23019147]; KARS1 [PMID 19081562, 27156127]; KAT2B [PMID 19081562, 24771768]; KAT5 [PMID 19081562, 29389661, 32088792]; KHDRBS2 [PMID 19081562, 27156127]; KLK3 [PMID 15950459, 19081562]; KLRC1 [PMID 17962382, 19081562]; KLRC3 [PMID 17395694, 19081562]; KMT2B [PMID 19081562, 29389661]; KMT2C [PMID 19081562, 25088689, 25725483, 27182052]; KMT2D [PMID 19081562, 25088689, 32088792]; KRT19 [PMID 19081562, 20160136]; KRT28 [PMID 19081562, 27156127]; KRT33B [PMID 19081562, 27156127]; L1CAM-AS1 [PMID 19081562, 27156127]; LCN2 [PMID 19081562, 19698761]; LCOR [PMID 19081562, 23665804, 29389661, 32088792]; LEP [PMID 16048798, 19081562].
ADIPOQ changes the state of LHB [PMID 909588, 3299987, 16614383, 17629525, 19081562]; LHX4 [PMID 19081562, 31614463]; LLGL2 [PMID 17962382, 19081562]; LMNB2 [PMID 19081562, 27156127]; LRRFIP1 [PMID 19081562, 27156127]; MAGOH [PMID 19081562, 27156127]; MAP4K3 [PMID 19081562, 23019147]; MBD2 [PMID 19081562, 20631324, 30684530]; MED1 [PMID 15650019, 19081562, 29389661, 32088792]; MED25 [PMID 19081562, 27273787]; MEN1 [PMID 19081562, 29389661]; MGMT [PMID 19081562, 29389661]; MIR34B [PMID 19081562, 22113133]; MMP1 [PMID 17157789, 19081562]; MMP2 [PMID 11929863, 17561096, 18931039, 19081562, 36142876]; MMP3 [PMID 16009159, 19081562]; MMP7 [PMID 16009159, 19081562]; MMP9 [PMID 19081562, 20951759]; MT-ATP6 [PMID 19081562, 21034808]; MTA1 [PMID 19081562, 29389661]; MYC [PMID 17157789, 19081562, 19698761, 23071688]; MYH10 [PMID 16901965, 19081562]; N4BP3 [PMID 19081562, 27156127]; NCOA1 [PMID 10964929, 15236964, 15650019, 16489025, 16819505, 17135255 and 12 more]; NCOA2 [PMID 10964929, 15084758, 17395694, 17872375, 19081562, 19838210 and 7 more].
ADIPOQ changes the state of NCOA3 [PMID 17157789, 17395694, 17872375, 17910454, 18997820, 19081562 and 10 more]; NCOA6 [PMID 19081562, 23665804, 29389661, 32088792]; NCOR1 [PMID 17157789, 17872375, 19081562, 19698761, 19858209, 20696891 and 3 more]; NCOR2 [PMID 19081562, 19698761]; NDUFS3 [PMID 19081562, 27156127]; NELFB [PMID 19081562, 23665804, 29389661, 32088792]; NEMF [PMID 19081562, 27156127]; NFKB1 [PMID 10614622, 19081562]; NFKBIA; NFKBIB [PMID 19081562, 29389661, 32088792]; NKD1 [PMID 17962382, 19081562]; NMNAT1 [PMID 19081562, 24771768]; NOTCH1 [PMID 19081562, 19838210]; NR0B1 [PMID 19081562, 29389661, 32088792]; NR0B2 [PMID 19081562, 29389661, 32088792]; NR1I2 [PMID 14613717, 15650019, 16054614, 19081562, 21291553, 22223399]; NR1I3 [PMID 19081562, 21768169]; NR3C1 [PMID 16507850, 17509631, 18060946, 19081562, 23183181]; NRBF2 [PMID 19081562, 29389661]; NRIP1 [PMID 19081562, 22071320, 23383871, 23665804, 29389661, 32088792]; NSD1 [PMID 19081562, 29389661, 32088792]; NTPCR [PMID 19081562, 27156127]; ORM1 [PMID 8946472, 16901474, 19081562]; ORM2 [PMID 8946472, 19081562]; P2RX4 [PMID 19081562, 27156127].
ADIPOQ changes the state of PABPN1 [PMID 19081562, 27156127]; PAK6 [PMID 19081562, 29389661, 32088792]; PAPSS1 [PMID 19081562, 27156127]; PARP1 [PMID 18931039, 19081562, 21732360, 21990073, 24100277, 25246272 and 1 more]; PCK1 [PMID 19081562, 21768169]; PDE4B [PMID 16293762, 18931039]; PDGFA [PMID 15866426, 19081562]; PDGFB [PMID 15866426, 19081562]; PDK3 [PMID 19081562, 27156127]; PELP1 [PMID 19081562, 23665804, 29389661, 32088792]; PGAM4 [PMID 19081562, 27156127]; PGR [PMID 1544902, 4375319, 7414049, 8812239, 14579009, 14667981 and 11 more]; PHB2 [PMID 18997820, 19081562]; PIAS1 [PMID 15666801, 19081562]; PLAT [PMID 3119194, 19081562]; PLEKHG3 [PMID 19081562, 27156127]; PNRC1 [PMID 19081562, 29389661, 32088792]; PNRC2 [PMID 19081562, 23665804]; POLR2A [PMID 19081562, 25725483, 27182052]; POU5F1 [PMID 19081562, 22132214, 27551335]; PPARA [PMID 19081562, 29134746]; PPARGC1A [PMID 19081562, 29389661, 32088792]; PPARGC1B [PMID 19081562, 29389661]; PPRC1 [PMID 19081562, 23665804, 29389661, 32088792]; PRAME [PMID 19081562, 23665804, 29389661, 32088792].
ADIPOQ changes the state of PRKCE [PMID 19081562, 31614463]; PRL [PMID 3141044, 9112368, 10652244, 12030773, 15811834, 15950373 and 15 more]; PRNP [PMID 18931039, 19697239]; PROX1 [PMID 19081562, 29389661, 32088792]; PSME3 [PMID 19081562, 27156127]; PTGS2 [PMID 17872375, 19081562]; PTHLH [PMID 9790998, 19081562]; PTK2 [PMID 9860891, 11335189, 11583108, 11875334, 12387416, 12402979 and 66 more]; PUF60 [PMID 19081562, 27156127]; RABEP1 [PMID 19081562, 27156127]; RAP1B [PMID 18931039, 21693435]; RB1 [PMID 19081562, 28880708]; RBBP7 [PMID 19081562, 27156127]; RBL2 [PMID 19081562, 29389661]; RCOR1 [PMID 19081562, 24771768]; RELA [PMID 10614622, 19081562, 24771768]; RFFL [PMID 19081562, 27156127]; RORA [PMID 19081562, 21359227]; SCAND1 [PMID 19081562, 32088792]; SEMG1 [PMID 19081562, 27156127]; SERPINB9 [PMID 14617632, 19081562]; SF1 [PMID 19081562, 27156127]; SHBG [PMID 15081833, 15556074, 19081562, 25349334]; SHC1 [PMID 16024245, 19081562, 23094148]; SIN3A [PMID 19081562, 19620290].
ADIPOQ changes the state of SIRT1 [PMID 19081562, 24771768]; SIRT2 [PMID 19081562, 24771768]; SLC25A1 [PMID 19081562, 27156127]; SLC30A9 [PMID 19081562, 23665804, 29389661]; SMC4 [PMID 19081562, 27156127]; SMPDL3B [PMID 19081562, 27156127]; SMYD1 [PMID 19081562, 27156127]; SNRPF [PMID 19081562, 27156127]; SOCS3 [PMID 16055089, 19081562]; SORBS1 [PMID 19081562, 27156127]; SP1 [PMID 16675542, 17088408, 19081562, 23733894]; SPAG1 [PMID 19081562, 27156127]; SPATA13 [PMID 17962382, 19081562]; SPTB [PMID 19081562, 27156127]; SRA1 [PMID 19081562, 34499926]; SRC [PMID 19081562, 31468104]; SRPRB [PMID 19081562, 27156127]; STUB1 [PMID 16037132, 19081562]; SULT1E1 [PMID 19081562, 23959441]; TFF1 [PMID 8168101, 14617632, 16972788, 17157789, 17872378, 18931039 and 11 more]; TFF2 [PMID 19081562, 20696891]; TGFB1 [PMID 16403803, 19081562]; TGFB1I1 [PMID 19081562, 29389661]; THEM6 [PMID 19081562, 27156127]; THRAP3 [PMID 19081562, 27156127].
ADIPOQ changes the state of TMEM121B [PMID 17962382, 19081562, 20404318]; TMEM205 [PMID 19081562, 27156127]; TNF [PMID 15866426, 19081562, 32328699]; TOMM70 [PMID 19081562, 27156127]; TP53 [PMID 17136320, 18931039, 19081562, 22113133, 22886373]; TRAF6 [PMID 19081562, 29625166]; TRERF1 [PMID 19081562, 29389661]; TRIM2 [PMID 19081562, 27156127]; TRIM24 [PMID 19081562, 32088792]; TRIP4 [PMID 19081562, 32088792]; TRRAP [PMID 19081562, 23665804, 32088792]; TSC22D3 [PMID 19081562, 23183181]; TSFM [PMID 19081562, 27156127]; TSKU [PMID 19081562, 22071320]; TTF1 [PMID 19081562, 19698761]; TUBB2A [PMID 19081562, 27156127]; TXNRD1 [PMID 19081562, 23665804, 29389661, 32088792]; UBE2I [PMID 15666801, 19081562]; UBE3A [PMID 19081562, 23665804, 29389661]; VDR [PMID 17088408, 19081562]; VEGFA [PMID 16888808, 17289903, 18252963, 19081562, 19828145, 30851587]; VIM [PMID 19081562, 27156127]; WIPI1 [PMID 19081562, 29389661, 32088792]; WWC1 [PMID 19081562, 31614463]; XBP1 [PMID 19081562, 20068169, 25721606].
ADIPOQ changes the state of ZNHIT3 [PMID 19081562, 29389661, 32088792].
ADIPOQ controls consumption of ethanol [PMID 18931039].
ADIPOQ controls expression of ADIPOR1 [PMID 25945502]; ATG5 [PMID 24582693]; BAX [PMID 16814256]; BCL2 [PMID 16814256]; COL3A1 [PMID 25945502]; CXCL1; CXCL8; FTH1; ICAM1; IL6 [PMID 22156343]; NOS3; SQSTM1 [PMID 24582693].
ADIPOQ controls production of 17beta-estradiol [PMID 19081562]; 3',5'-cyclic AMP [PMID 18931039]; progesterone [PMID 19081562]; reactive oxygen species [PMID 18931039].
ADIPOQ has its expression controlled by FASN; IL1B; INS [PMID 23086663, 23152186, 28031460, 28285642, 28628672, 29782964 and 5 more]; RNF4 [PMID 32240679]; TF [PMID 33476690]; UBE2I [PMID 32240679].
ADIPOQ has its state changed by AGL [PMID 24700805, 24802182]; AHR [PMID 8738555, 24802182]; DEK [PMID 24802182, 28558019]; ESR1 [PMID 24802182, 31520823]; FAM66C [PMID 24802182, 34418280]; FGF21 [PMID 15902306, 24802182]; G3BP1 [PMID 24802182, 35945655]; HNF1B [PMID 24802182, 32623698]; IGF1 [PMID 24802182, 29330302]; INS [PMID 3511099, 7956951, 8725009, 8895337, 9589670, 11162573 and 21 more]; KCND2 [PMID 24802182, 34418280]; LPL [PMID 20628023, 24802182]; MIR23B [PMID 24802182, 34418280]; NAT2 [PMID 24802182]; NR0B2 [PMID 22062806, 24802182]; NR1I2 [PMID 24204015, 24802182, 26616219]; NUPR1 [PMID 16822955, 24802182]; PKM [PMID 22574221, 24802182]; PON2 [PMID 16185677, 24802182]; PPARA [PMID 20404010, 24802182]; PPARG [PMID 24802182, 32623698]; RBP4 [PMID 24802182, 31228551]; RETN [PMID 14671216, 24802182]; RNASEL [PMID 24651439, 24802182]; SGK2 [PMID 24204015, 24802182].
ADIPOQ has its state changed by SLC2A1 [PMID 21265952, 23615963, 24802182]; SLC5A1 [PMID 23927891, 24802182]; TNF [PMID 7956951, 20943792, 24802182]; YWHAZ [PMID 24802182, 35945655].
ADIPOQ is affected by 17alpha-ethynylestradiol [PMID 18936297]; 17alpha-hydroxyprogesterone [PMID 29782964]; 2,2',4,4',5,5'-hexachlorobiphenyl [PMID 23146750, 31449830]; 2,2',4,4'-Tetrabromodiphenyl ether [PMID 23146750]; 2,2',5,5'-tetrachlorobiphenyl [PMID 21703328]; 2,2'-Dihydroxy-4-methoxybenzophenone [PMID 32407875]; 2,3,7,8-tetrachlorodibenzodioxine [PMID 28011154]; 3,3',4,4',5-pentachlorobiphenyl [PMID 21703328, 23146750, 25304490, 33026256]; 3,3',5-triiodo-L-thyronine [PMID 33476690]; 3-aminobenzamide [PMID 18815186]; 3-isobutyl-1-methyl-7H-xanthine [PMID 19186324, 22645054, 23086663, 23152186, 28031460, 28285642 and 8 more]; 4,4'-sulfonyldiphenol [PMID 27685785, 28938450, 30959087, 34186270]; Aloe emodin [PMID 22645054]; Arsenic [PMID 23108036]; Arsenic Trioxide [PMID 32240679]; Benzyl parahydroxybenzoate [PMID 22956630]; Bisphenol A diglycidyl ether [PMID 22763116]; Bisphenol B [PMID 34186270]; Butylbenzyl phthalate [PMID 31016361, 32407875, 34864131]; Butylparaben [PMID 22956630, 31016361]; CH-223191 [PMID 25304490]; Delta(9)-tetrahydrocannabinol [PMID 30553767]; Eicosapentaenoic Acid [PMID 20814411, 21164549]; GW 9662 [PMID 20506517, 29782964, 31016361]; Glucose [PMID 24802182, 32407875].
ADIPOQ is affected by Melengestrol acetate [PMID 29782964]; Niacin [PMID 16887123, 16979396, 17996241, 18249215, 19131065, 19141678 and 1 more]; Nicotinic acid [PMID 16887123, 16979396, 17996241, 18249215, 19131065, 19141678 and 1 more]; Norgestrel [PMID 29782964]; PCB138 [PMID 21703328]; Resveratrol [PMID 19356108, 20531350, 20980258, 21439372, 22309033, 23224687 and 3 more]; Rosiglitazone [PMID 15277403, 15991021, 16259488, 16306350, 16644639, 16799780 and 36 more]; Rosmarinic Acid [PMID 33476690]; SB 203580 [PMID 28176455]; Sodium oleate [PMID 31454063]; Thiocarbohydrazide [PMID 29782964]; aflatoxin B1 [PMID 30157460]; amlodipine [PMID 18199500, 19059660]; atorvastatin [PMID 19651449]; avobenzone [PMID 31016361, 32407875]; benzbromarone [PMID 19048458, 21329621]; benzo[a]pyrene [PMID 27901495]; bezafibrate [PMID 16574099, 17190905, 18513333, 21411093]; bis(2-ethylhexyl) phthalate [PMID 31016361, 32407875, 34864131]; bisphenol A [PMID 18417718, 19079714, 20219716, 23146750, 25181051, 26996129 and 8 more]; bisphenol F [PMID 34186270]; bongkrekic acid [PMID 25786526]; calcitriol [PMID 19918113]; candesartan [PMID 16443859, 17483542, 19059660]; carvedilol [PMID 19367012].
ADIPOQ is affected by cilazapril monohydrate [PMID 19789415]; cimetidine [PMID 20956498]; clozapine [PMID 18162013]; corticosterone [PMID 29782964]; cortisol [PMID 33476690]; cortisone [PMID 19918113]; cyproterone acetate [PMID 29782964]; dexamethasone [PMID 19186324, 19853017, 22956630, 23086663, 23152186, 23166830 and 13 more]; dexamethasone phosphate [PMID 29782964]; dibenziodolium [PMID 17668557]; dicamba [PMID 29782964]; diethyl sulfate [PMID 29782964]; disodium selenite [PMID 18175754]; docosahexaenoic acid [PMID 20814411, 21164549]; dorsomorphin [PMID 29991592]; efavirenz [PMID 21619898]; equilin [PMID 29782964]; fenofibrate [PMID 16443859, 24735863]; gemcitabine [PMID 20531411]; hesperetin [PMID 25345581]; hexadecanoic acid [PMID 31454063]; indinavir [PMID 15865214, 17668557, 29991592]; indometacin [PMID 23086663, 28628672]; lopinavir [PMID 17668557]; melatonin [PMID 20738756].
ADIPOQ is affected by metformin [PMID 20956498]; mifepristone [PMID 29782964]; nelfinavir [PMID 15865214, 17668557]; nevirapine [PMID 21619898]; norethisterone [PMID 29782964]; nuarimol; octocrylene [PMID 34864131]; orlistat [PMID 33476690]; oxybenzone [PMID 32407875, 34864131]; pencycuron; perfluorooctanoic acid [PMID 23146750]; pioglitazone [PMID 12927809, 18815186, 19048458, 31016361, 32407875, 34864131]; polychlorobiphenyl [PMID 29684222]; prednisone [PMID 29782964]; prochloraz [PMID 30879083]; protein kinase inhibitor [PMID 26670611]; ramipril [PMID 17483542, 19059660]; ritonavir [PMID 15865214, 17668557]; sarpogrelate [PMID 18235151]; sodium arsenite [PMID 23152186, 23650128, 34968464, 37956786]; spironolactone [PMID 29782964]; stavudine [PMID 15865214, 17503663, 17668557]; telmisartan [PMID 20555330]; testosterone [PMID 16793964]; toluene [PMID 26717081].
ADIPOQ is affected by tolylfluanid [PMID 29782964]; triamcinolone [PMID 29782964]; tributylstannane [PMID 31016361, 32407875, 34864131]; triclosan [PMID 22726953, 38048832]; triflumizole [PMID 23086663]; triphenyl phosphate [PMID 28934090, 38048832]; troglitazone [PMID 16076985, 28934090]; valproic acid [PMID 19085528]; zidovudine [PMID 15865214, 17503663, 17668557].